Causal activity model. Organism: Schizosaccharomyces pombe.

1. enzyme activator activity, enabled by dpm2 [sequence orthology: GO_REF:0000024]
   occurs in: endoplasmic reticulum membrane [GO_REF:0000002]
   part of: dolichol phosphate mannose biosynthetic process [PMID 18387370]
   directly positively regulates (+) step 4 (dpm1 dolichyl-phosphate beta-D-mannosyltransferase activity) [sequence orthology: GO_REF:0000024]
2. protein-membrane adaptor activity, enabled by dpm3 [sequence orthology: PMID 10835346]
   occurs in: endoplasmic reticulum membrane [GO_REF:0000033]
   part of: dolichol phosphate mannose biosynthetic process [PMID 18387370]
   is constitutively upstream of step 4 (dpm1 dolichyl-phosphate beta-D-mannosyltransferase activity) [sequence orthology: PMID 10835346]
3. dolichol kinase activity, enabled by sec59 [biological aspect of ancestor: GO_REF:0000033]
   occurs in: endoplasmic reticulum membrane [GO_REF:0000033]
   output: dolichyl phosphate(2-) (located in cytoplasmic side of endoplasmic reticulum membrane) [GO_REF:0000033]
   part of: dolichyl monophosphate biosynthetic process [GO_REF:0000111]
4. dolichyl-phosphate beta-D-mannosyltransferase activity, enabled by dpm1 [biological aspect of ancestor: GO_REF:0000033]
   dolichyl phosphate(2-) (located in cytoplasmic side of endoplasmic reticulum membrane) + GDP-mannose => dolichyl beta-D-mannosyl phosphate(1-) (located in cytoplasmic side of endoplasmic reticulum membrane)
   occurs in: endoplasmic reticulum membrane [GO_REF:0000033]
   part of: dolichol phosphate mannose biosynthetic process [GO_REF:0000024]

Gene products: dpm1, dpm2, dpm3, sec59

Model: dolichol phosphate mannose biosynthetic process (GO:0180047)
dpm2 is tiny wth 2 tm domainds, looks more like am anchor than a rgulatory subunit